EC 2.3.1.B42: [archaeal chromatin protein Alba]-lysine deacetylase (BRENDA)
Reaction: NAD+ + [archaeal chromatin protein Alba]-N6-acetyl-L-lysine = nicotinamide + [archaeal chromatin protein Alba]-L-lysine + 2'-O-acetyl-ADP-ribose
Class: Transferases > Acyltransferases > Transferring groups other than aminoacyl groups
Synonyms: SSO2478, ssSir2

Bell, S.D.; Botting, C.H.; Wardleworth, B.N.; Jackson, S.P.; White, M.F. The interaction of Alba, a conserved archaeal chromatin protein, with Sir2 and its regulation by acetylation (2002), Science, 296, 148-151.
Organisms: Saccharolobus solfataricus, Saccharolobus solfataricus P2
Protein: cobB (Q97VX5) [Saccharolobus solfataricus, Saccharolobus solfataricus P2]
Natural substrates and products: NAD+ + [archaeal chromatin protein Alba]-N6-acyl-L-lysine -> nicotinamide + [archaeal chromatin protein Alba]-L-lysine + 2'-O-acyl-ADP-ribose (the enzyme is involved in deacetylating Alba, resulting in an increase in DNA binding affinity of Alba, and thereby repressing transcription) [Saccharolobus solfataricus, Saccharolobus solfataricus P2]
Substrates and products: NAD+ + [archaeal chromatin protein Alba]-N6-acyl-L-lysine -> nicotinamide + [archaeal chromatin protein Alba]-L-lysine + 2'-O-acyl-ADP-ribose [Saccharolobus solfataricus, Saccharolobus solfataricus P2]
Subunits: x * 27000, SDS-PAGE [Saccharolobus solfataricus]
Molecular weight: 27000 Da (x * 27000, SDS-PAGE) [Saccharolobus solfataricus]; 50000-60000 Da (gel filtration) [Saccharolobus solfataricus]
Names used: SSO2478 (locus name) [Saccharolobus solfataricus]; ssSir2 [Saccharolobus solfataricus]